Organism: Mus musculus

Receptors in cell-cell communication lists:
- Pirb (Paired immunoglobulin-like receptor B): listed by CellChatDB v2, LIANA mouse consensus; ANGPTL signalling; secreted signaling; PMID 24478758
- Lair1 (Leukocyte-associated immunoglobulin-like receptor 1): listed by ConnectomeDB2025; inferred from the human pair; PMID 22660330

Ligand: Angptl7
Protein name: Angiopoietin-related protein 7